Pathway for the synthesis of eriodictyol from l-tyrosine
Efficient Synthesis of Eriodictyol from l-Tyrosine in Escherichia coli. Saijie Zhu, et al. Appl Environ Microbiol. 2014 May;80(10):3072-3080. PMC4018925, F1

Pathway for the synthesis of eriodictyol from l-tyrosine. (A) Six genes are involved in the eriodictyol synthesis pathway: TAL, encoding tyrosine ammonia lyase, from R. glutinis; 4CL, encoding 4-coumarate-CoA ligase, from P. crispum; CHS, encoding chalcone synthase, from P. hybrida; CHI, encoding chalcone isomerase, from M. sativa; F3′H, encoding flavonoid 3′-hydroxylase, from G. hybrida; and CPR, encoding cytochrome P450 reductase, from C. roseus. (B) Four genes were involved in the biosynthesis of malonyl-CoA: the acetyl-CoA carboxylase (ACC) genes accBC and dtsR1, cloned from C. glutamicum; acs, cloned from E. coli BL21(DE3), encoding acetyl-CoA synthase; and ackA, encoding an acetate kinase, which was deleted from E. coli BL21(DE3). The steps that are the focus of this paper are highlighted.
